Automatic matches of the figure's words to Homo sapiens gene names (unchecked): IDO2, IDO1, AHR

Caption: Tryptophan metabolism and its osteoimmune regulatory roles in RA. Gut dysbiosis in RA alters Trp metabolism, leading to reduced Trp levels and increased KYN, QA, and XA through the kynurenine pathway. Trp depletion activates the GCN2 pathway, suppressing TCR ζ-chain signaling and dampening T cell responses, thereby alleviating joint inflammation. QA promotes synovial inflammation and tissue destruction, while 3-HK induces oxidative stress and mitochondrial dysfunction, impairing osteoblast activity. In contrast, KYN enhances mitochondrial respiration in hMSCs, promoting osteogenic differentiation. Trp is also converted into 5-HT via TPH1, contributing to bone remodeling; this process can be enhanced by activating THP1 by SCFAs, indicating cross-talk between Trp and SCFA pathways. Additionally, Trp-derived indole metabolites such as IAA and IPA activate the AhR, promoting Treg differentiation, inhibiting Th17 responses, and restoring immune balance in RA. Created with BioGDP.com [33]
Paper: A Potential Central Hub of Histamine in the Microbiota–Gut–Joint Axis in Rheumatoid Arthritis: Mechanisms and Translational Implications. Yiqing Kong, et al. Int J Mol Sci. 2026 Mar;27(5). PMC12984847, F3
Pathway figure: Tryptophan metabolism and its osteoimmune regulatory roles in RA
